EC 2.3.1.16: acetyl-CoA C-acyltransferase (BRENDA) (part 1 of 4)
Reaction: acyl-CoA + acetyl-CoA = CoA + 3-oxoacyl-CoA
Class: Transferases > Acyltransferases > Transferring groups other than aminoacyl groups
Synonyms: 2-enoyl-CoA hydratase/3-hydroxyacyl-CoA dehydrogenase/3-oxoacyl-CoA thiolase, 3-KAT, 3-ketoacyl CoA thiolase, 3-ketoacyl coenzyme A thiolase, 3-ketoacyl coenzyme-A thiolase, 3-ketoacyl thiolase, 3-ketoacyl-CoA thiolase, 3-ketothiolase, 3-oxoacyl-CoA thiolase, 3-oxoacyl-coenzyme A thiolase, 3-oxoadipyl-CoA/3-oxo-5,6-dehydrosuberyl-CoA thiolase, 6-oxoacyl-CoA thiolase, acetoacetyl-CoA beta-ketothiolase, acetyl-CoA acyltransferase, acyl-CoA-thiolase, acyltransferase, acetyl coenzyme A, beta-ketoacyl coenzyme A thiolase, beta-ketoacyl-CoA thiolase, beta-ketoadipyl coenzyme A thiolase, beta-ketoadipyl-CoA thiolase, beta-ketothiolase, ELo1, Elovl-5, Elovl-6, ELOVL5, Elovl6, enoyl-coenzyme A (CoA) hydratase/3-hydroxyacyl-CoA dehydrogenase/3-ketoacyl-CoA thiolase trifunctional protein, fatty acid elongase 5, KAT, KAT-1, KAT2, ketoacyl-CoA acyltransferase, ketoacyl-coenzyme A thiolase, long-chain 3-oxoacyl-CoA thiolase, mitochondrial 3-ketoacyl-CoA thiolase, oxoacyl-coenzyme A thiolase, PaaJ, pro-3-ketoacyl-CoA thiolase, PUFA elongase, SCP2/3-oxoacyl-CoA thiolase, SCPx, sterol carrier protein 2/3-oxoacyl-CoA thiolase, Thb, thiloase B, thiolase A, thiolase I, thiolase II, thiolase III
BRENDA pathways: CO2 fixation in Crenarchaeota; acetate fermentation; acetyl CoA biosynthesis; bile acid biosynthesis, neutral pathway; butanoate fermentation; lipid metabolism; mevalonate metabolism; phenylacetate degradation (aerobic); tryptophan metabolism
KEGG pathways: Benzoate degradation; Biosynthesis of secondary metabolites; Biosynthesis of unsaturated fatty acids; Butanoate metabolism; Fatty acid degradation; Fatty acid elongation; Geraniol degradation; Glyoxylate and dicarboxylate metabolism; Lysine degradation; Microbial metabolism in diverse environments; Phenylalanine metabolism; Primary bile acid biosynthesis; Pyruvate metabolism; Terpenoid backbone biosynthesis; Tryptophan metabolism; Valine, leucine and isoleucine degradation; alpha-Linolenic acid metabolism
MetaCyc pathways: (4Z,7Z,10Z,13Z,16Z)-docosapentaenoate biosynthesis (6-desaturase); (8E,10E)-dodeca-8,10-dienol biosynthesis; (R)- and (S)-3-hydroxybutanoate biosynthesis (engineered); 10-cis-heptadecenoyl-CoA degradation (yeast); 10-trans-heptadecenoyl-CoA degradation (MFE-dependent, yeast); 10-trans-heptadecenoyl-CoA degradation (reductase-dependent, yeast); 2-deoxy-D-ribose degradation II; 2-methyl-branched fatty acid beta-oxidation; 2-methylpropene degradation; 2-oxobutanoate degradation II; 3-hydroxypropanoate/4-hydroxybutanate cycle; 3-oxoadipate degradation; 3-phenylpropanoate degradation; 4-ethylphenol degradation (anaerobic); 4-hydroxybenzoate biosynthesis III (plants); 4-oxopentanoate degradation; 9-cis, 11-trans-octadecadienoyl-CoA degradation (isomerase-dependent, yeast); L-glutamate degradation V (via hydroxyglutarate); L-isoleucine degradation I; L-lysine fermentation to acetate and butanoate; Spodoptera littoralis pheromone biosynthesis; acetoacetate degradation (to acetyl CoA); acetyl-CoA fermentation to butanoate; adipate biosynthesis; adipate degradation; androstenedione degradation I (aerobic); androstenedione degradation II (anaerobic); bacterial bioluminescence; benzoate biosynthesis I (CoA-dependent, beta-oxidative); benzoyl-CoA biosynthesis; benzoyl-CoA degradation I (aerobic); benzoyl-CoA degradation II (anaerobic); benzoyl-CoA degradation III (anaerobic); bile acid biosynthesis, neutral pathway; cholesterol degradation to androstenedione I (cholesterol oxidase); cholesterol degradation to androstenedione II (cholesterol dehydrogenase); cis-geranyl-CoA degradation; crotonate fermentation (to acetate and cyclohexane carboxylate); cutin biosynthesis; docosahexaenoate biosynthesis III (6-desaturase, mammals); ethylbenzene degradation (anaerobic); ethylmalonyl-CoA pathway; fatty acid beta-oxidation I (generic); fatty acid beta-oxidation II (plant peroxisome); fatty acid beta-oxidation VI (mammalian peroxisome); fatty acid beta-oxidation VII (yeast peroxisome); fatty acid salvage; glutaryl-CoA degradation; isoprene biosynthesis II (engineered); isopropanol biosynthesis (engineered); jasmonic acid biosynthesis; ketogenesis; ketolysis; methyl tert-butyl ether degradation; mevalonate pathway I (eukaryotes and bacteria); mevalonate pathway II (haloarchaea); mevalonate pathway III (Thermoplasma); mevalonate pathway IV (archaea); oleate beta-oxidation; phenylacetate degradation I (aerobic); platensimycin biosynthesis; polyhydroxybutanoate biosynthesis; propanoate fermentation to 2-methylbutanoate; pyruvate fermentation to acetone; pyruvate fermentation to butanoate; pyruvate fermentation to butanol I; pyruvate fermentation to butanol II (engineered); pyruvate fermentation to hexanol (engineered); sitosterol degradation to androstenedione; sporopollenin precursors biosynthesis; stearate biosynthesis I (animals); stearate biosynthesis III (fungi); suberin monomers biosynthesis; valproate beta-oxidation

Protein:
- Escherichia coli, Pseudomonas fragi, Sus scrofa, Saccharomyces cerevisiae, Homo sapiens, Rattus norvegicus, Candida tropicalis, Brassica napus, Bos taurus, Cucumis sativus, Helianthus annuus, Caulobacter vibrioides, Thermus thermophilus, Thermus thermophilus HB8 / ATCC 27634 / DSM 579, Leptosphaeria maculans, Mus musculus, Secale cereale, Pseudomonas citronellolis [Pramanik 1979, Pawar 1981, Imamura 1990, Binstock 1981, Sumegi 1984, Middleton 1978, Middleton 1994, Seedorf 1994, Erdmann 1994, Kurihara 1989, Miyazawa 1980, Miyazawa 1981, Olesen 1997, Middleton 1975, Schulz 1981, Olowe 1980, Li 1988, Feigenbaum 1975, Carpenter 1992, Staack 1978, Wrensford 1991, Zeelen 1990, Frevert 1980, Arakawa 1987, Krahling 1981]
- further papers [Oeljeklaus 2002, Mathieu 1994, Latruffe 1999, O'Connell 1990, Zeng 2004, Yamashita 2006, Pantazaki 2005, Elliott 2006, Fragasso 2007, Qin 2009, Sasaki 2009, Green 2010, Takahashi 2009, Nagase 2009, Magnucka 2009, Forster-Fromme 2010, Fidaleo 2011]
- ML308-225, D-1ML, K-12-Y Mel and fatty degradation mutants: fad-5, fadB64, fadA30; Escherichia coli [O'Brien 1977]
- Pex5pM mutant; Cricetulus griseus [Ito 2005]
- basonym Alcaligenes eutrophus; Cupriavidus necator [Haywood 1988]
- gene paaJ; Pseudomonas sp., Pseudomonas sp. Y2 [Teufel 2010]
- isoform Elovl6; Homo sapiens [Takahashi 2009]
- male; Ovis aries [Middleton 1975]
- male Wistar rats; Rattus norvegicus [Antonenkov 1999]
- representative and intermediate strains; Candida tropicalis [Kanayama 1998]
- Acaa1b (Q8VCH0), Acaa1a (Q921H8) (Acaa1b (Q8VCH0): 3-ketoacyl-CoA thiolase B; Acaa1a (Q921H8): 3-ketoacyl-CoA thiolase A); Mus musculus [Chevillard 2004]
- ACAA2 (G3CH53); Ovis aries [Miltiadou 2017]
- ACAA2 (P42765); Homo sapiens [Choi 2019]
- ACAA2 (P42765) (gene ACAA2; gene ACAA2); Homo sapiens [Kiema 2014]
- Acaa2 (Q8BWT1); Mus musculus [Choi 2019]
- B8YJJ0; Lobosphaera incisa [Iskandarov 2009]
- bktB (Q0KBP1); Cupriavidus necator, Cupriavidus necator ATCC 17699 [Srirangan 2016]
- ELOVL6 (Q9H5J4) (isoform Elovl6); Homo sapiens [Mizutani 2009]
- fadA (P21151); Escherichia coli [Sah-Teli 2020]
- fadA (P28790) (B-0771); Pseudomonas fragi, Pseudomonas fragi B-0771 [Sato 1992]
- Hadha (Q64428); Rattus norvegicus [Uchida 1992]
- kat-1 (Q22100); Caenorhabditis elegans [Berdichevsky 2010]
- LOC123139876 (A0A3B6PSZ6); Triticum aestivum [Chen 2020]
- PED1 (Q56WD9); Arabidopsis thaliana [Germain 2001, Pye 2010]
- PED1 (Q56WD9) (isoform KAT2); Arabidopsis thaliana [Jiang 2011]
- PED1 (Q56WD9) (precursor); Arabidopsis thaliana [Sundaramoorthy 2006]
- POT1 (P27796); Saccharomyces cerevisiae [Mathieu 1997]
- Q6TXD0; Glycine max [Kim 2003]
- Q6W6X6; Helianthus annuus [Schiedel 2004, Pye 2010]
- SCPx (Q66Q58); Spodoptera littoralis [Takeuchi 2004]

Reaction and mechanism:
- acyl-CoA + acetyl-CoA = CoA + 3-oxoacyl-CoA (Claisen condensation); Sus scrofa, Bos taurus [Wrensford 1991]
- acyl-CoA + acetyl-CoA = CoA + 3-oxoacyl-CoA (mechanism of the reverse, degradative thiolase reaction, overview. The mode of binding of the acyl moiety favours its transfer to CoA compared with water. Both the thiolytic cleavage and the condensation reaction are catalysed via covalent modification of the nucleophilic cysteine (Cys92) and by stabilization of the negatively charged reaction intermediates by oxyanion holes. The nucleophilic cysteine attacks the beta-carbon of the 3-ketoacyl-CoA and becomes covalently modified. Another cysteine, Cys382, acts first as an acid providing a proton for the leaving acetyl-CoA and next as a base abstracting a proton from the incoming CoA. The activated CoA molecule then attacks the carbonyl C atom of the acylated cysteine and the fatty acyl-CoA is released. The cysteine acting as the nucleophile is activated by a conserved histidine residue (His352). This protonated histidine subsequently forms OAH1 together with a water molecule which is hydrogen-bonded to Asn320. The rate-limiting steps are different in the degradative and biosynthetic thiolases); Homo sapiens [Kiema 2014]
- acyl-CoA + acetyl-CoA = CoA + 3-oxoacyl-CoA (multienzyme complex contains enoyl-CoA hydratase, L-3-hydroxyacyl-CoA dehydrogenase, 3-ketoacyl-CoA thiolase, 3-hydroxyacyl-CoA epimerase : EC 5.1.2.3 and DELTA3-cis-DELTA-trans-enoyl-CoA isomerase: EC 5.3.3.3); Escherichia coli [Binstock 1981]
- acyl-CoA + acetyl-CoA = CoA + 3-oxoacyl-CoA (multienzyme complex: 3-hydroxyacyl-coenzyme A epimerase, cis-DELTA3-trans-DELTA2-enoyl-CoA isomerase, enoyl-CoA hydratase, L-3-hydroxyacyl-CoA thiolase); Escherichia coli [Pramanik 1979]
- acyl-CoA + acetyl-CoA = CoA + 3-oxoacyl-CoA (multienzyme complex: EC 4.2.1.17, EC 1.1.1.35, EC 5.3.3.3, EC 5.1.2.3, EC 2.3.1.16); Escherichia coli, Pseudomonas fragi [Pawar 1981, Imamura 1990]
- acyl-CoA + acetyl-CoA = CoA + 3-oxoacyl-CoA (multifunctional enzyme: 2-enoyl-CoA hydratase, 3-ketoacyl-CoA thiolase and long-chain specific 3-hydroxyacyl-CoA dehydrogenase); Homo sapiens [Carpenter 1992]
- acyl-CoA + acetyl-CoA = CoA + 3-oxoacyl-CoA (multifunctional enzyme: 2-enoyl-CoA hydratase, 3-ketoacyl-CoA thiolase, 3-hydroxyacyl-CoA dehydrogenase); Rattus norvegicus, Pseudomonas fragi [Uchida 1992, Sato 1992]
- acyl-CoA + acetyl-CoA = CoA + 3-oxoacyl-CoA (ping-pong mechanism); Rattus norvegicus [Seedorf 1994, Miyazawa 1981]
- acyl-CoA + acetyl-CoA = CoA + 3-oxoacyl-CoA (ping-pong mechanism, a cysteine residue in involved in the active site); Thermus thermophilus [Pantazaki 2005]
- acyl-CoA + acetyl-CoA = CoA + 3-oxoacyl-CoA (reaction mechanism); Saccharomyces cerevisiae [Mathieu 1997]
- acyl-CoA + acetyl-CoA = CoA + 3-oxoacyl-CoA (sterol carrier protein X is a 3-oxoacyl CoA thiolase with intrinsic sterol carrier and lipid transfer activity); Rattus norvegicus [Seedorf 1994]
- acyl-CoA + acetyl-CoA = CoA + 3-oxoacyl-CoA (stoichiometry); Cupriavidus necator [Haywood 1988]
- acyl-CoA + acetyl-CoA = CoA + 3-oxoacyl-CoA (the active site involves residues Cys138, in loop beta4alpha3 on domain I, His393 on the segment linking alpha10 and alpha11 of domain III, and Cys425 at the C-terminal end of beta12, detailed reaction mechanism, overview); Arabidopsis thaliana [Sundaramoorthy 2006]

Natural substrates and products:
- first enzyme of the most common biosynthetic pathway for polyhydroxyalkanoates, overview; Thermus thermophilus, Thermus thermophilus HB8 / ATCC 27634 / DSM 579 [Pantazaki 2005]
- key enzyme involved in fatty acid oxidation; Rattus norvegicus [Zeng 2004]
- the enzyme catalyzes the thiolytic cleavage of medium-chain to long-chain 3-oxoacyl-CoAs to acetyl-CoA and a fatty acyl-CoA shortened by two C atom, the reaction involves residues C382, C92, and H352, overview. The enzyme can also catalyze the condensation of two acetyl-CoA molecules into acetoacetyl-CoA, EC 2.3.1.9; Homo sapiens [Kiema 2014]
- the enzyme is involved in fatty acid beta-oxidation; Rattus norvegicus [Yamashita 2006]
- the peroxisomal isozyme is a biodegradative type 1 thiolase showing potential for redox control of peroxisomal fatty acid beta-oxidation, KAT activity in peroxisomes is influenced by a disulfide/dithiol change linking fatty acid beta-oxidation, overview; Arabidopsis thaliana [Sundaramoorthy 2006]
- 2 acetyl-CoA <=> CoA + acetoacetyl-CoA (reaction of EC 2.3.1.9); Homo sapiens [Kiema 2014]
- 5-methyl-3-oxo-4-hexenoyl-CoA + CoA -> 3-methylcrotonyl-CoA + acetyl-CoA; Pseudomonas citronellolis [Forster-Fromme 2010]
- 7-methyl-3-oxo-6-octenoyl-CoA + CoA -> 5-methylhex-4-enoyl-CoA + acetyl-CoA; Pseudomonas citronellolis [Forster-Fromme 2010]
- acetyl-CoA + H2O -> acetate + CoA (3-ketoacyl-CoA thiolase activity); Rattus norvegicus [Yamashita 2006]
- acetyl-CoA + H2O <=> acetate + CoA; Thermus thermophilus, Thermus thermophilus HB8 / ATCC 27634 / DSM 579 [Pantazaki 2005]
- acyl-CoA + acetyl-CoA -> CoA + 3-oxoacyl-CoA; Homo sapiens [Fragasso 2007, Kiema 2014]
- additional information; comment, then products: sterol carrier protein 2/3-oxoacyl-CoA thiolase is involved in trafficing of sterols and oxidation of branched-chain fatty acids (not stated); Spodoptera littoralis [Takeuchi 2004]
- CoA + 3-oxoacyl-CoA -> acyl-CoA + acetyl-CoA; Pseudomonas fragi, Escherichia coli, Escherichia coli B / ATCC 11303, Saccharomyces cerevisiae, Rattus norvegicus, Rattus norvegicus Wistar, Sus scrofa, Caulobacter vibrioides [Imamura 1990, Binstock 1981, Middleton 1978, Uchida 1992, Staack 1978, O'Brien 1977, O'Connell 1990]
- CoA + 3-oxoacyl-CoA -> acyl-CoA + acetyl-CoA (enzyme catalyses step of fatty acid beta-oxidation); Saccharomyces cerevisiae, Homo sapiens, Arabidopsis thaliana [Erdmann 1994, Carpenter 1992, Germain 2001]
- CoA + 3-oxoacyl-CoA -> acyl-CoA + acetyl-CoA (enzyme catalyses the last step in the beta-oxidation cycle); Brassica napus, Saccharomyces cerevisiae, Rattus norvegicus [Olesen 1997, Mathieu 1994, Mathieu 1997, Latruffe 1999]
- CoA + 3-oxoacyl-CoA -> acyl-CoA + acetyl-CoA (enzyme plays important role in peroxisomal beta-oxidation, in addition the enzyme may facilitate the intraperoxysomal movement of sterols and certain other lipids); Rattus norvegicus [Seedorf 1994]
- CoA + 3-oxoacyl-CoA -> acyl-CoA + acetyl-CoA (metabolism in the peroxisome influences metabolism in the lipid body); Arabidopsis thaliana [Germain 2001]
- CoA + 3-oxoacyl-CoA <=> acyl-CoA + acetyl-CoA (enzyme catalyses the last step in the beta-oxidation cycle); Sus scrofa [Schulz 1981]
- CoA + acetoacetyl-CoA <=> 2 acetyl-CoA; Homo sapiens [Kiema 2014]

Substrates and products:
- 3-oxoacyl-CoA homologues from acetoacetyl to 3-oxopalmitoyl-CoA; Rattus norvegicus, Sus scrofa, Bos taurus, Ovis aries [Middleton 1975]
- 3-oxoacyl-coenzyme A derivatives containing 4 to 16 carbons; Escherichia coli [Feigenbaum 1975]
- acetoacetyl-CoA is a poor substrate; Sus scrofa [Schulz 1981]
- active site structure and CoA binding structure, and enzyme substrate specificity, detailed overview; Homo sapiens [Kiema 2014]
- active with all 3-oxoacyl-CoAs (C4-C10) tested; Cupriavidus necator [Haywood 1988]
- activity of the enzyme towards 3-oxoacy-CoAs increased with increasing chain length of the substrate; Helianthus annuus [Oeljeklaus 2002]
- acts on 3-oxoacyl-CoA compounds of various chain lengths; Sus scrofa [Schulz 1981]
- analysis of the substrate chain length specificity of the enzyme, high preference for acetyl-CoA; Rattus norvegicus [Yamashita 2006]
- highest activities with medium-chain substrates; Escherichia coli, Escherichia coli B / ATCC 11303 [Binstock 1981]
- highest activity with medium- and long-chain 3-oxoacyl-CoA substrates, but also shows significant activity with acetoacetyl-CoA (20-30% of the optimum with 3-oxohexanoyl-CoA); Escherichia coli, Saccharomyces cerevisiae [Middleton 1978]
- low activity with acetyl-CoA; Sus scrofa [Wrensford 1991]
- low activity with butyryl-CoA; Sus scrofa, Helianthus annuus [Wrensford 1991, Oeljeklaus 2002]
- low activity with hexanoyl-CoA; Sus scrofa [Wrensford 1991]
- low activity with myristoyl-CoA; Sus scrofa, Bos taurus [Wrensford 1991]
- the active site of thiolase can also catalyse the synthesis of acetyl-Co from two molecules of acetyl-CoA; Saccharomyces cerevisiae [Mathieu 1997]
- thiolase A and B possess virtually the same substrate specificity; Rattus norvegicus [Antonenkov 1999]
- 2,4-dichlorophenoxybutyric acid + acetyl-CoA -> ?; Leptosphaeria maculans [Elliott 2006]
- 3-oxo-5,6-dehydrosuberyl-CoA + CoA -> 2,3-dehydroadipyl-CoA + acetyl-CoA; Pseudomonas sp., Pseudomonas sp. Y2 [Teufel 2010]
- 3-oxodecanoyl-CoA + CoA -> acetyl-CoA + octanoyl-CoA (degradation of 3-oxodecanoyl-CoA into acetyl-CoA and octanoyl-CoA by human mitochondrial 3-ketoacyl-CoA thiolase, substrate binding mode and reaction mechanism, overview); Homo sapiens [Kiema 2014]
- acetoacetyl-CoA + CoA -> 2 acetyl-CoA; Escherichia coli [Sah-Teli 2020]
- acetyl-CoA + H2O -> acetate + CoA (best acyl-CoA substrate, acetyl-CoA hydrolase activity); Rattus norvegicus [Yamashita 2006]
- acetyl-CoA + H2O -> acetate + CoA (preferred substrate, 3-ketoacyl-CoA thiolase activity); Rattus norvegicus [Yamashita 2006]
- butyryl-CoA + H2O -> butanoate + CoA (acetyl-CoA hydrolase activity); Rattus norvegicus [Yamashita 2006]
- CoA + 3-oxoacyl-CoA -> acyl-CoA + acetyl-CoA; Escherichia coli, Escherichia coli B / ATCC 11303, Sus scrofa, Rattus norvegicus, Saccharomyces cerevisiae, Candida tropicalis, Brassica napus, Ovis aries, Homo sapiens, Pseudomonas fragi, Pseudomonas fragi B-0771, Cucumis sativus, Helianthus annuus [Pramanik 1979, Pawar 1981, Sumegi 1984, Seedorf 1994, Erdmann 1994, Kurihara 1989, Miyazawa 1980, Miyazawa 1981, Olesen 1997, Middleton 1975, Olowe 1980, Li 1988, Feigenbaum 1975, Carpenter 1992, Sato 1992, Zeelen 1990, Frevert 1980, Arakawa 1987, Krahling 1981, Oeljeklaus 2002, Mathieu 1994, Antonenkov 1999, Kanayama 1998, Latruffe 1999]
- CoA + 3-oxoacyl-CoA -> acyl-CoA + acetyl-CoA (two-step reaction); Sus scrofa, Bos taurus [Wrensford 1991]
- CoA + 3-oxoacyl-CoA <=> acyl-CoA + acetyl-CoA; Escherichia coli, Escherichia coli B / ATCC 11303, Rattus norvegicus, Sus scrofa, Bos taurus, Cupriavidus necator [Binstock 1981, Middleton 1975, Schulz 1981, Haywood 1988]
- CoA + 3-oxoacyl-CoA <=> acyl-CoA + acetyl-CoA (two-step reaction); Saccharomyces cerevisiae [Mathieu 1997]
- CoA + 3-oxodecanoyl-CoA -> acetyl-CoA + octanoyl-CoA; Escherichia coli, Rattus norvegicus, Sus scrofa, Bos taurus [Pramanik 1979, Miyazawa 1981, Staack 1978, Wrensford 1991]
- CoA + 3-oxodecanoyl-CoA <=> acetyl-CoA + octanoyl-CoA; Sus scrofa, Cupriavidus necator [Schulz 1981, Haywood 1988]
- CoA + 3-oxododecanoyl-CoA -> acetyl-CoA + decanoyl-CoA; Candida tropicalis, Rattus norvegicus, Sus scrofa, Bos taurus [Kurihara 1989, Miyazawa 1981, Wrensford 1991]
- CoA + 3-oxoheptanoyl-CoA <=> acetyl-CoA + pentanoyl-CoA; Cupriavidus necator [Haywood 1988]
- CoA + 3-oxohexadecanoyl-CoA -> acetyl-CoA + tetradecanoyl-CoA; Rattus norvegicus [Miyazawa 1981]
- CoA + 3-oxohexanoyl-CoA -> acetyl-CoA + butanoyl-CoA; Candida tropicalis, Rattus norvegicus, Sus scrofa, Bos taurus, Cupriavidus necator [Kurihara 1989, Miyazawa 1981, Staack 1978, Wrensford 1991, Haywood 1988]
- CoA + 3-oxohexanoyl-CoA -> acetyl-CoA + butanoyl-CoA (highest activity with 3-oxohexanoyl-CoA); Ovis aries [Middleton 1975]
- CoA + 3-oxohexanoyl-CoA <=> acetyl-CoA + butanoyl-CoA; Sus scrofa [Schulz 1981]
- CoA + 3-oxohexanoyl-CoA <=> acetyl-CoA + butanoyl-CoA (highest activity with 3-oxohexanoyl-CoA); Rattus norvegicus, Sus scrofa, Bos taurus [Middleton 1975]
- CoA + 3-oxolauryl-CoA -> acetyl-CoA + decanoyl-CoA; Sus scrofa, Bos taurus, Rattus norvegicus [Wrensford 1991, Krahling 1981]
- CoA + 3-oxooctanoyl-CoA -> acetyl-CoA + hexanoyl-CoA; Rattus norvegicus, Candida tropicalis, Sus scrofa, Mus musculus [Seedorf 1994, Kurihara 1989, Miyazawa 1981, Uchida 1992, Staack 1978, Wrensford 1991, Antonenkov 1999, Chevillard 2004]
- CoA + 3-oxooctanoyl-CoA <=> acetyl-CoA + hexanoyl-CoA; Sus scrofa, Cupriavidus necator [Schulz 1981, Haywood 1988]
- CoA + 3-oxopalmitoyl-CoA -> acetyl-CoA + tetradecanoyl-CoA; Rattus norvegicus, Sus scrofa, Bos taurus [Middleton 1975, Antonenkov 1999]
- CoA + 3-oxopentanoyl-CoA -> acetyl-CoA + propanoyl-CoA; Candida tropicalis [Kurihara 1989]
- CoA + 3-oxopentanoyl-CoA <=> acetyl-CoA + propanoyl-CoA; Cupriavidus necator [Haywood 1988]
- CoA + acetoacetyl-CoA -> 2 acetyl-CoA; Triticum aestivum [Chen 2020]
- CoA + acetoacetyl-CoA -> acetyl-CoA + acetyl-CoA; Candida tropicalis, Sus scrofa, Helianthus annuus, Rattus norvegicus [Kurihara 1989, Staack 1978, Oeljeklaus 2002, Antonenkov 1999, Zeng 2004]
- CoA + acetoacetyl-CoA <=> acetyl-CoA + acetyl-CoA; Escherichia coli, Rattus norvegicus, Sus scrofa, Bos taurus, Cupriavidus necator [Binstock 1981, Middleton 1975, Schulz 1981, Haywood 1988]
- coenzyme A + acetoacetyl-CoA -> 2 acetyl-CoA; Thermus thermophilus, Thermus thermophilus HB8 / ATCC 27634 / DSM 579 [Pantazaki 2005]
- dodecanoyl-CoA + H2O -> dodecanoate + CoA (acetyl-CoA hydrolase activity); Rattus norvegicus [Yamashita 2006]
- hexanoyl-CoA + H2O -> hexanoate + CoA (acetyl-CoA hydrolase activity); Rattus norvegicus [Yamashita 2006]
- palmitoyl-CoA + H2O -> palmitate + CoA (acetyl-CoA hydrolase activity); Rattus norvegicus [Yamashita 2006]
- propionyl-CoA + H2O -> propionate + CoA (acetyl-CoA hydrolase activity); Rattus norvegicus [Yamashita 2006]
- sterol carrier protein 2/3-oxoacyl-CoA thiolase is involved in trafficing of sterols and oxidation of branched-chain fatty acids; products: (not stated); Spodoptera littoralis [Takeuchi 2004]

References:
[Pramanik 1979] Pramanik, A.; Pawar, S.; Antonian, E.; Schulz, H. Five different enzymatic activities are associated with the multienzyme complex of fatty acid oxidation from Escherichia coli (1979), J. Bacteriol., 137, 469-473.
[Pawar 1981] Pawar, S.; Schulz, H. The structure of the multienzyme complex of fatty acid oxidation from Escherichia coli (1981), J. Biol. Chem., 256, 3894-3899.
[Imamura 1990] Imamura, S.; Ueda, S.; Mizugaki, M.; Kawaguchi, A. Purification of the multienzyme complex for fatty acid oxidation from Pseudomonas fragi and reconstitution of the fatty acid oxidation system (1990), J. Biochem., 107, 184-189.
[Binstock 1981] Binstock, J.F.; Schulz, H. Fatty acid oxidation complex from Escherichia coli (1981), Methods Enzymol., 71, 403-411.
[Sumegi 1984] Sumegi, B.; Srere, P.A. Binding of the enzymes of fatty acid beta-oxidation and some related enzymes to pig heart inner mitochondrial membrane (1984), J. Biol. Chem., 259, 8748-8752.
[Middleton 1978] Middleton, B. 3-Oxoacyl-coenzyme A thiolases and L-3-hydroxyacyl-coenzyme A dehydrogenases (1978), Biochem. Soc. Trans., 6, 80-83.
[Middleton 1994] Middleton, B. The mitochondrial long-chain trifunctional enzyme: 2-enoyl-CoA hydratase, 3-hydroxyacyl-CoA dehydrogenase and 3-oxoacyl-CoA thiolase (1994), Biochem. Soc. Trans., 22, 427-431.
[Seedorf 1994] Seedorf, U.; Brysch, P.; Engel, T.; Schrage, K.; Assmann, G. Sterol carrier protein x is peroxisomal 3-oxoacyl coenzyme A thiolase with intrinsic sterol carrier and lipid transfer activity (1994), J. Biol. Chem., 269, 21277-21283.
[Erdmann 1994] Erdmann, R.; Kunau, W.H. Purification and immunolocalization of the peroxisomal 3-oxoacyl-CoA thiolase from Saccharomyces cerevisiae (1994), Yeast, 10, 1173-1182.
[Kurihara 1989] Kurihara, T.; Ueda, M.; Tanaka, A. Peroxisomal acetoacetyl-CoA thiolase and 3-ketoacyl-CoA thiolase from an n-alkane-utilizing yeast, Candida tropicalis: purification and characterization (1989), J. Biochem., 106, 474-478.
[Miyazawa 1980] Miyazawa, S.; Osumi, T.; Hashimoto, T. The presence of a new 3-oxoacyl-CoA thiolase in rat liver peroxisomes (1980), Eur. J. Biochem., 103, 589-596.
[Miyazawa 1981] Miyazawa, S.; Furuta, S.; Osumi, T.; Hashimoto, T.; Ui, N. Properties of peroxisomal 3-ketoacyl-CoA thiolase from rat liver (1981), J. Biochem., 90, 511-519.
[Uchida 1992] Uchida, Y.; Izai, K.; Orii, T.; Hashimoto, T. Novel fatty acid beta-oxidation enzymes in rat liver mitochondria. II. Purification and properties of enoyl-coenzyme A (CoA) hydratase/3-hydroxyacyl-CoA dehydrogenase/3-ketoacyl-CoA thiolase trifunctional protein (1992), J. Biol. Chem., 267, 1034-1041.
[Olesen 1997] Olesen, C.; Thomsen, K.K.; Svendsen, I.; Brandt, A. The glyoxysomal 3-ketoacyl-CoA thiolase precursor from Brassica napus has enzymic activity when synthesized in Escherichia coli (1997), FEBS Lett., 412, 138-140.
[Middleton 1975] Middleton, B. 3-Ketoacyl-CoA thiolase of mammalian tissues (1975), Methods Enzymol., 35 B, 128-136.
[Schulz 1981] Schulz, H.; Staack, H. 3-Ketoacyl-Co-A-thiolase with broad chain length specificity from pig heart muscle (1981), Methods Enzymol., 71, 389-403.
[Olowe 1980] Olowe, Y.; Schulz, H. Regulation of thiolases from pig heart. Control of fatty acid oxidation in heart (1980), Eur. J. Biochem., 109, 425-429.
[Li 1988] Li, J.; Schulz, H. 4-Bromo-2-octenoic acid specifically inactivates 3-ketoacyl-CoA thiolase and thereby fatty acid oxidation in rat liver mitochondria (1988), Biochemistry, 27, 5995-6000.
[Feigenbaum 1975] Feigenbaum, J.; Schulz, H. Thiolases of Escherichia coli: purification and chain length specificities (1975), J. Bacteriol., 122, 407-411.
[Carpenter 1992] Carpenter, K.; Pollitt, R.J.; Middleton, B. A unique, membrane-bound, multifunctional enzyme from human liver mitochondria catalysing three steps of fatty acid beta-oxidation (1992), Biochem. Soc. Trans., 21, 35S.
[Staack 1978] Staack, H.; Binstock, J.F.; Schulz, H. Purification and properties of a pig heart thiolase with broad chain length specificity and comparison of thiolases from pig heart and Escherichia coli (1978), J. Biol. Chem., 253, 1827-1831.
[Sato 1992] Sato, S.; Hayashi, M.; Imamura, S.; Ozeki, Y.; Kawaguchi, A. Primary structures of the genes, faoA and faoB, from Pseudomonas fragi B-0771 which encode the two subunits of the HDT multienzyme complex involved in fatty acid beta-oxidation (1992), J. Biochem., 111, 8-15.
[Wrensford 1991] Wrensford, L.V.; Coppola, C.; Anderson, V.E. An acyl-coenzyme A chain length dependent assay for 3-oxoacyl-coenzyme A thiolases employing acetyldithio-coenzyme A (1991), Anal. Biochem., 192, 49-54.
[Zeelen 1990] Zeelen, J.P.; Wierenga, R.K.; Erdmann, R.; Kunau, W.H. Crystallographic studies of 3-ketoacylCoA thiolase from yeast Saccharomyces cerevisiae (1990), J. Mol. Biol., 215, 211-213.
[Frevert 1980] Frevert, J.; Kindl, H. Purification of glyoxysomal acetyl-CoA acyltransferase (1980), Hoppe-Seyler's Z. Physiol. Chem., 361, 537-542.
[Arakawa 1987] Arakawa, H.; Takiguchi, M.; Amaya, Y.; Nagata, S.; Hayashi, H.; Mori, M. cDNA-derived amino acid sequence of rat mitochondrial 3-oxoacyl-CoA thiolase with no transient presequence: structural relationship with peroxisomal isozyme (1987), EMBO J., 6, 1361-1366.
[Krahling 1981] Krahling, J.B.; Tolbert, N.E. Peroxisomal beta-ketothiolase (1981), Arch. Biochem. Biophys., 209, 100-110.
[O'Brien 1977] O'Brien, W.J.; Frereman, F.E. Evidence for a complex of three beta-oxidation enzymes in Escherichia coli: induction and localization (1977), J. Bacteriol., 132, 532-540.
[Haywood 1988] Haywood, G.H.; Anderson, A.J.; Chu, L.; Dawes, E.A. Characterization of two 3-ketothiolases possessing differing substrate specificities in the polyhydroxyalkanoate synthesizing organism Alcaligenes eutrophus (1988), FEMS Microbiol. Lett., 52, 91-96.
[Oeljeklaus 2002] Oeljeklaus, S.; Fischer, K.; Gerhardt, B. Glyoxysomal acetoacetyl-CoA thiolase and 3-oxoacyl-CoA thiolase from sunflower cotyledons (2002), Planta, 214, 597-607.
[Mathieu 1994] Mathieu, M.; Zeelen, J.P.; Pauptit, R.A.; Erdmann, R.; Kunau, W.H.; Wierenga, R.K. The 2.8 ANG. crystal structure of peroxisomal 3-ketoacyl-CoA thiolase of Saccharomyces cerevisiae: a five-layered alpha,beta,alpha,beta,alpha structure constructed from two core domains of identical topology (1994), Structure, 2, 797-808.
[Mathieu 1997] Mathieu, M.; Modis, Y.; Zeelen, J.P.; Engel, C.K.; Abagyan, R.A.; Ahlberg, A.; Rasmussen, B.; Lamzin, V.S.; Kunau, W.H.; Wierenga, R.K. The 1.8 A crystal structure of the dimeric peroxisomal 3-ketoacyl-CoA thiolase of Saccharomyces cerevisiae: implications for substrate binding and reaction mechanism (1997), J. Mol. Biol., 273, 714-728.
[Antonenkov 1999] Antonenkov, V.D.; Van Veldhoven, P.P.; Waelkens, E.; Mannaerts, G.P. Comparison of the stability and substrate specificity of purified peroxisomal 3-oxoacyl-CoA thiolases A and B from rat liver (1999), Biochim. Biophys. Acta, 1437, 136-141.
[Kanayama 1998] Kanayama, N.; Ueda, M.; Atomi, H.; Tanaka, A. Genetic evaluation of physiological functions of thiolase isoenzymes in the n-alkane-assimilating yeast Candida tropicalis (1998), J. Bacteriol., 180, 690-698.
[Latruffe 1999] Latruffe, N.; Nicolas-Frances, V.; Dasari, V.K.; Osumi, T. Studies on regulation of the peroxisomal beta-oxidation at the 3-ketothiolase step: Dissection of the rat liver thiolase B gene promoter (1999), Adv. Exp. Med. Biol., 466, 253-259.
[Germain 2001] Germain, V.; Rylott, E.L.; Larson, T.R.; Sherson, S.M.; Bechtold, N.; Carde, J.P.; Bryce, J.H.; Graham, I.A.; Smith, S.M. Requirement for 3-ketoacyl-CoA thiolase-2 in peroxisome development, fatty acid beta-oxidation and breakdown of triacylglycerol in lipid bodies of Arabidopsis seedlings (2001), Plant J., 28, 1-12.
[O'Connell 1990] O'Connell, M.A.; Orr, G.; Shapiro, L. Purification and characterization of fatty acid beta-oxidation enzymes from Caulobacter crescentus (1990), J. Bacteriol., 172, 997-1004.
[Kim 2003] Kim, J.H.; Park, A.K.; Cho, W.H.; Oh, S.; Lee, S.I.; Kim, H.Y. A cDNA encoding 3-ketoacyl-CoA thiolase of soybean and its expression in Escherichia coli (2003), Agric. Chem. Biotechnol., 46, 87-91.
[Takeuchi 2004] Takeuchi, H.; Chen, J.H.; Jenkins, J.R.; Bun-Ya, M.; Turner, P.C.; Rees, H.H. Characterization of a sterol carrier protein 2/3-oxoacyl-CoA thiolase from the cotton leafworm (Spodoptera littoralis): a lepidopteran mechanism closer to that in mammals than that in dipterans (2004), Biochem. J., 382, 93-100.
[Chevillard 2004] Chevillard, G.; Clemencet, M.C.; Etienne, P.; Martin, P.; Pineau, T.; Latruffe, N.; Nicolas-Frances, V. Molecular cloning, gene structure and expression profile of two mouse peroxisomal 3-ketoacyl-CoA thiolase genes (2004), BMC Biochem., 5, 3.
[Schiedel 2004] Schiedel, A.C.; Oeljeklaus, S.; Minihan, P.; Dyer, J.H. Cloning, expression, and purification of glyoxysomal 3-oxoacyl-CoA thiolase from sunflower cotyledons (2004), Protein Expr. Purif., 33, 25-33.
[Zeng 2004] Zeng, J.; Li, D. Expression and purification of His-tagged rat mitochondrial 3-ketoacyl-CoA thiolase wild-type and His352 mutant proteins (2004), Protein Expr. Purif., 35, 320-326.
[Yamashita 2006] Yamashita, H.; Itsuki, A.; Kimoto, M.; Hiemori, M.; Tsuji, H. Acetate generation in rat liver mitochondria: acetyl-CoA hydrolase activity is demonstrated by 3-ketoacyl-CoA thiolase (2006), Biochim. Biophys. Acta, 1761, 17-23.
[Ito 2005] Ito, R.; Morita, M.; Takahashi, N.; Shimozawa, N.; Usuda, N.; Imanaka, T.; Ito, M. Identification of Pex5pM, and retarded maturation of 3-ketoacyl-CoA thiolase and acyl-CoA Oxidase in CHO cells expressing mutant Pex5p isoforms (2005), J. Biochem., 138, 781-790.
[Sundaramoorthy 2006] Sundaramoorthy, R.; Micossi, E.; Alphey, M.S.; Germain, V.; Bryce, J.H.; Smith, S.M.; Leonard, G.A.; Hunter, W.N. The crystal structure of a plant 3-ketoacyl-CoA thiolase reveals the potential for redox control of peroxisomal fatty acid beta-oxidation (2006), J. Mol. Biol., 359, 347-357.
[Pantazaki 2005] Pantazaki, A.A.; Ioannou, A.K.; Kyriakidis, D.A. A thermostable beta-ketothiolase of polyhydroxyalkanoates (PHAs) in Thermus thermophilus: purification and biochemical properties (2005), Mol. Cell. Biochem., 269, 27-36.
[Elliott 2006] Elliott, C.E.; Howlett, B.J. Overexpression of a 3-ketoacyl-CoA thiolase in Leptosphaeria maculans causes reduced pathogenicity on Brassica napus (2006), Mol. Plant Microbe Interact., 19, 588-596.
[Fragasso 2007] Fragasso, G.; Spoladore, R.; Cuko, A.; Palloshi, A. Modulation of fatty acids oxidation in heart failure by selective pharmacological inhibition of 3-ketoacyl coenzyme-A thiolase (2007), Curr. Clin. Pharmacol., 2, 190-196.
[Qin 2009] Qin, Y.; Dalen, K.T.; Gustafsson, J.A.; Nebb, H.I. Regulation of hepatic fatty acid elongase 5 by LXRalpha-SREBP-1c (2009), Biochim. Biophys. Acta, 1791, 140-147.
[Sasaki 2009] Sasaki, T.; Nagase, T.; Takahashi, T.; Nagumo, A.; Shimamura, K.; Miyamoto, Y.; Kitazawa, H.; Kanesaka, M.; Yoshimoto, R.; Aragane, K.; Tokita, S.; Sato, N. Synthesis and evaluation of a novel 2-azabicyclo[2.2.2]octane class of long chain fatty acid elongase 6 (ELOVL6) inhibitors (2009), Bioorg. Med. Chem., 17, 5639-5647.
[Green 2010] Green, C.D.; Ozguden-Akkoc, C.G.; Wang, Y.; Jump, D.B.; Olson, L.K. Role of fatty acid elongases in determination of de novo synthesized monounsaturated fatty acid species (2010), J. Lipid Res., 51, 1871-1877.
[Takahashi 2009] Takahashi, T.; Nagase, T.; Sasaki, T.; Nagumo, A.; Shimamura, K.; Miyamoto, Y.; Kitazawa, H.; Kanesaka, M.; Yoshimoto, R.; Aragane, K.; Tokita, S.; Sato, N. Synthesis and evaluation of a novel indoledione class of long chain fatty acid elongase 6 (ELOVL6) inhibitors (2009), J. Med. Chem., 52, 3142-3145.
[Nagase 2009] Nagase, T.; Takahashi, T.; Sasaki, T.; Nagumo, A.; Shimamura, K.; Miyamoto, Y.; Kitazawa, H.; Kanesaka, M.; Yoshimoto, R.; Aragane, K.; Tokita, S.; Sato, N. Synthesis and biological evaluation of a novel 3-sulfonyl-8-azabicyclo[3.2.1]octane class of long chain fatty acid elongase 6 (ELOVL6) inhibitors (2009), J. Med. Chem., 52, 4111-4114.
[Mizutani 2009] Mizutani, T.; Ishikawa, S.; Nagase, T.; Takahashi, H.; Fujimura, T.; Sasaki, T.; Nagumo, A.; Shimamura, K.; Miyamoto, Y.; Kitazawa, H.; Kanesaka, M.; Yoshimoto, R.; Aragane, K.; Tokita, S.; Sato, N. Discovery of novel benzoxazinones as potent and orally active long chain fatty acid elongase 6 inhibitors (2009), J. Med. Chem., 52, 7289-7300.
[Iskandarov 2009] Iskandarov, U.; Khozin-Goldberg, I.; Ofir, R.; Cohen, Z. Cloning and characterization of the 6 polyunsaturated fatty acid elongase from the green microalga Parietochloris incisa (2009), Lipids, 44, 545-554.
[Magnucka 2009] Magnucka, E.G.; Suzuki, Y.; Pietr, S.J.; Kozubek, A.; Zarnowski, R. Cycloate, an inhibitor of fatty acid elongase, modulates the metabolism of very-long-side-chain alkylresorcinols in rye seedlings (2009), Pest Manag. Sci., 65, 1065-1070.
[Teufel 2010] Teufel, R.; Mascaraque, V.; Ismail, W.; Voss, M.; Perera, J.; Eisenreich, W.; Haehnel, W.; Fuchs, G. Bacterial phenylalanine and phenylacetate catabolic pathway revealed (2010), Proc. Natl. Acad. Sci. USA, 107, 14390-14395.
[Forster-Fromme 2010] Forster-Fromme, K.; Jendrossek, D. Catabolism of citronellol and related acyclic terpenoids in pseudomonads (2010), Appl. Microbiol. Biotechnol., 87, 859-869.
[Fidaleo 2011] Fidaleo, M.; Arnauld, S.; Clemencet, M.C.; Chevillard, G.; Royer, M.C.; De Bruycker, M.; Wanders, R.J.; Athias, A.; Gresti, J.; Clouet, P.; Degrace, P.; Kersten, S.; Espeel, M.; Latruffe, N.; Nicolas-Frances, V.; Mandard, S. A role for the peroxisomal 3-ketoacyl-CoA thiolase B enzyme in the control of PPAR?-mediated upregulation of SREBP-2 target genes in the liver (2011), Biochimie, 93, 876-891.
[Pye 2010] Pye, V.E.; Christensen, C.E.; Dyer, J.H.; Arent, S.; Henriksen, A. Peroxisomal plant 3-ketoacyl-CoA thiolase structure and activity are regulated by a sensitive redox switch (2010), J. Biol. Chem., 285, 24078-24088.
[Jiang 2011] Jiang, T.; Zhang, X.F.; Wang, X.F.; Zhang, D.P. Arabidopsis 3-ketoacyl-CoA thiolase-2 (KAT2), an enzyme of fatty acid beta-oxidation, is involved in ABA signal transduction (2011), Plant Cell Physiol., 52, 528-538.
[Berdichevsky 2010] Berdichevsky, A.; Nedelcu, S.; Boulias, K.; Bishop, N.A.; Guarente, L.; Horvitz, H.R. 3-Ketoacyl thiolase delays aging of Caenorhabditis elegans and is required for lifespan extension mediated by sir-2.1 (2010), Proc. Natl. Acad. Sci. USA, 107, 18927-18932.
[Kiema 2014] Kiema, T.R.; Harijan, R.K.; Strozyk, M.; Fukao, T.; Alexson, S.E.; Wierenga, R.K. The crystal structure of human mitochondrial 3-ketoacyl-CoA thiolase (T1): insight into the reaction mechanism of its thiolase and thioesterase activities (2014), Acta Crystallogr. Sect. D, 70, 3212-3225.
[Choi 2019] Choi, S.; Pfleger, J.; Jeon, Y.; Yang, Z.; He, M.; Shin, H.; Sayed, D.; Astrof, S.; Abdellatif, M. Oxoglutarate dehydrogenase and acetyl-CoA acyltransferase 2 selectively associate with H2A.Z-occupied promoters and are required for histone modifications (2019), Biochim. Biophys. Acta, 1862, 194436 .
[Miltiadou 2017] Miltiadou, D.; Hager-Theodorides, A.L.; Symeou, S.; Constantinou, C.; Psifidi, A.; Banos, G.; Tzamaloukas, O. Variants in the 3 untranslated region of the ovine acetyl-coenzyme A acyltransferase 2 gene are associated with dairy traits and exhibit differential allelic expression (2017), J. Dairy Sci., 100, 6285-6297 .
[Sah-Teli 2020] Sah-Teli, S.; Hynönen, M.; Sulu, R.; Dalwani, S.; Schmitz, W.; Wierenga, R.; Venkatesan, R. Insights into the stability and substrate specificity of the E. coli aerobic beta-oxidation trifunctional enzyme complex (2020), J. Struct. Biol., 210, 107494 .
[Srirangan 2016] Srirangan, K.; Liu, X.; Tran, T.T.; Charles, T.C.; Moo-Young, M.; Chou, C.P. Engineering of Escherichia coli for direct and modulated biosynthesis of poly(3-hydroxybutyrate-co-3-hydroxyvalerate) copolymer using unrelated carbon sources (2016), Sci. Rep., 6, 36470 .
[Chen 2020] Chen, Y.; Yan, Y.; Wu, T.T.; Zhang, G.L.; Yin, H.; Chen, W.; Wang, S.; Chang, F.; Gou, J.Y. Cloning of wheat keto-acyl thiolase 2B reveals a role of jasmonic acid in grain weight determination (2020), Nat. Commun., 11, 6266.